ZDB-PUB-180118-12 hematopoiesis
Organism: Danio rerio
Type: Gene Ontology causal activity model
Gene products: epas1a, epas1b, hif1aa, hif1ab, notch1a, notch1b

Activities in causal order:
1. activity of notch1a [mutant phenotype: PMID 29339404]
   is causally upstream of or within hematopoietic stem cell differentiation [mutant phenotype: PMID 29339404]
2. activity of notch1b [mutant phenotype: PMID 29339404]
   is causally upstream of or within hematopoietic stem cell differentiation [mutant phenotype: PMID 29339404]
3. activity of hif1aa [genetic interaction, mutant phenotype: PMID 29339404]
   is causally upstream of or within hematopoietic stem cell differentiation [genetic interaction, mutant phenotype: PMID 29339404]
4. activity of hif1ab [genetic interaction, mutant phenotype: PMID 29339404]
   is causally upstream of or within hematopoietic stem cell differentiation [genetic interaction, mutant phenotype: PMID 29339404]
5. activity of epas1a [genetic interaction, mutant phenotype: PMID 29339404]
   is causally upstream of or within hematopoietic stem cell differentiation [genetic interaction, mutant phenotype: PMID 29339404]
6. activity of epas1b [genetic interaction, mutant phenotype: PMID 29339404]
   is causally upstream of or within hematopoietic stem cell differentiation [genetic interaction, mutant phenotype: PMID 29339404]
7. activity of epas1b [genetic interaction, mutant phenotype: PMID 29339404]
   is causally upstream of or within step 11 (Notch signaling pathway) [genetic interaction, mutant phenotype: PMID 29339404]
8. activity of epas1a [genetic interaction, mutant phenotype: PMID 29339404]
   is causally upstream of or within step 11 (Notch signaling pathway) [genetic interaction, mutant phenotype: PMID 29339404]
9. activity of hif1aa [genetic interaction, mutant phenotype: PMID 29339404]
   is causally upstream of or within step 11 (Notch signaling pathway) [genetic interaction, mutant phenotype: PMID 29339404]
10. activity of hif1ab [genetic interaction, mutant phenotype: PMID 29339404]
   is causally upstream of or within step 11 (Notch signaling pathway) [genetic interaction, mutant phenotype: PMID 29339404]
11. Notch signaling pathway
   part of: hematopoietic stem cell differentiation [PMID 29339404]
12. activity of notch1a [mutant phenotype: PMID 29339404]
   part of: Notch signaling pathway [PMID 29339404]
13. activity of notch1b [mutant phenotype: PMID 29339404]
   part of: Notch signaling pathway [PMID 29339404]